Pathway figure: Using activation status of signaling pathways as mechanism-based biomarkers to predict drug sensitivity
Paper: Using activation status of signaling pathways as mechanism-based biomarkers to predict drug sensitivity. Alicia Amadoz, et al. Sci Rep. 2015;5:18494. PMC4683444, F5
Automatic matches of the figure's words to Homo sapiens gene names (unchecked): TRADD, CHUK, TRAF2, TNF, IRS1, SOCS3, NFKB1, LEPR, PPARA, STAT3, NPY, JAK2, POMC, KITLG, HRAS, MAP2K1, KIT, RAF1, DCT
Automatic matches of the figure's words to Mus musculus gene names (unchecked): Tradd, Chuk, Traf2, Tnf, Irs1, Socs3, Nfkb1, Lepr, Ppara, Stat3, Npy, Jak2, Pomc, Hras, Map2k1, Kit, Raf1, Dct

Caption: The circuits are represented in yellow. Arrowheads indicate activations and “T” heads indicate inhibitions. (A) Circuit TNF-NPY from the Adipocytokine signaling pathway (hsa04920). (B) Circuit SCF(KITLG)-DCT from the Melanogenesis pathway (hsa04916). Nodes in red contain proteins found to be hyperphosphorylated when comparing treated versus untreated lung cancer cells. Nodes in blue contain proteins found to be dephosphorylated in the same comparison.
